A drug

Properties
Formula: C18H20N3O3S. Na
Exact mass: 381.1123
Mol weight: 381.43

Efficacy
Antisecretory (gastric acid), Anti-ulcerative, Proton pump inhibitor

Diseases
Erosive or ulcerative GERD
Duodenal ulcer
Helicobacter pylori eradication
Zollinger-Ellison syndrome

Targets
ATP4

Pathways of the targets
Collecting duct acid secretion (hsa04966)
Gastric acid secretion (hsa04971)

Metabolism
Enzyme: CYP2C19, CYP3A4

Class
Gastrointestinal agent
DG01975  Agents for peptic ulcer
DG01646  Proton pump inhibitor (PPI)
Metabolizing enzyme substrate
DG01639  CYP2C19 substrate
DG01633  CYP3A/CYP3A4 substrate
DG02913  CYP3A4 substrate

This drug is Rabeprazole sodium (JP18/USP).
KEGG drug D00724
Also called: Aciphex (TN); Pariet (TN)

Products
RABEPRAZOLE SODIUM (A-S Medication Solutions), RABEPRAZOLE SODIUM (A-S Medication Solutions), RABEPRAZOLE SODIUM (Advagen Pharma Limited), RABEPRAZOLE SODIUM (Advanced Rx Pharmacy of Tennessee), RABEPRAZOLE SODIUM (Advanced Rx of Tennessee), RABEPRAZOLE SODIUM (Advanced Rx of Tennessee), RABEPRAZOLE SODIUM (Advanced Rx of Tennessee), RABEPRAZOLE SODIUM (Amneal Pharmaceuticals LLC), RABEPRAZOLE SODIUM (Ascend Laboratories), RABEPRAZOLE SODIUM (Asclemed USA), RABEPRAZOLE SODIUM (Asclemed USA), RABEPRAZOLE SODIUM (Asclemed USA), RABEPRAZOLE SODIUM (Aurobindo Pharma Limited), RABEPRAZOLE SODIUM (Bryant Ranch Prepack), RABEPRAZOLE SODIUM (Bryant Ranch Prepack), RABEPRAZOLE SODIUM (Bryant Ranch Prepack), RABEPRAZOLE SODIUM (Bryant Ranch Prepack), RABEPRAZOLE SODIUM (Bryant Ranch Prepack), RABEPRAZOLE SODIUM (Bryant Ranch Prepack), RABEPRAZOLE SODIUM (Chartwell RX), RABEPRAZOLE SODIUM (DIRECT RX), RABEPRAZOLE SODIUM (Golden State Medical Supply), RABEPRAZOLE SODIUM (Lannett Company), RABEPRAZOLE SODIUM (Medsource Pharmaceuticals), RABEPRAZOLE SODIUM (PHOENIX RX LLC), RABEPRAZOLE SODIUM (Preferred Pharmaceuticals), RABEPRAZOLE SODIUM (Preferred Pharmaceuticals), RABEPRAZOLE SODIUM (Preferred Pharmaceuticals), RABEPRAZOLE SODIUM (Proficient Rx LP), RABEPRAZOLE SODIUM (Proficient Rx LP), RABEPRAZOLE SODIUM (Proficient Rx LP), RABEPRAZOLE SODIUM (Proficient Rx LP), RABEPRAZOLE SODIUM (Quality Care Products), RABEPRAZOLE SODIUM (REMEDYREPACK), RABEPRAZOLE SODIUM (REMEDYREPACK), RABEPRAZOLE SODIUM (St. Mary's Medical Park Pharmacy), RABEPRAZOLE SODIUM (St. Mary's Medical Park Pharmacy), RABEPRAZOLE SODIUM (Torrent Pharmaceuticals Limited)

Classification
Anatomical Therapeutic Chemical (ATC) classification > A ALIMENTARY TRACT AND METABOLISM > A02 DRUGS FOR ACID RELATED DISORDERS > A02B DRUGS FOR PEPTIC ULCER AND GASTRO-OESOPHAGEAL REFLUX DISEASE (GORD) > A02BC Proton pump inhibitors > A02BC04 Rabeprazole
USP drug classification > Gastrointestinal Agents > Proton Pump Inhibitors > Rabeprazole
Therapeutic category of drugs in Japan > 2  Agents affecting individual organs > 23  Digestive organ agents > 232  Peptic ulcer agents > 2329  Others
Risk category of Japanese OTC drugs > Drugs requiring guidance > New approved switch OTC drugs > Rabeprazole sodium
Drug groups > Gastrointestinal agent > DG01975  Agents for peptic ulcer > DG01646  Proton pump inhibitor (PPI) > DG00022  Rabeprazole
Drug groups > Metabolizing enzyme substrate > DG01639  CYP2C19 substrate > DG00022  Rabeprazole
Drug groups > Metabolizing enzyme substrate > DG01633  CYP3A/CYP3A4 substrate > DG02913  CYP3A4 substrate > DG00022  Rabeprazole
Drug classes > Gastrointestinal agent > DG01646  Proton pump inhibitor (PPI)
Target-based classification of drugs > Enzymes > Hydrolases (EC3) > ATPase > ATP4
Drugs listed in the Japanese Pharmacopoeia > Chemicals
New drug approvals in the USA [br08319.html] > New molecular entities and new therapeutic biological products
New drug approvals in the USA, Europe and Japan [br08328.html] > Approval dates by FDA, EMA and PMDA
Drug metabolizing enzymes and transporters [br08309.html] > Drug metabolizing enzymes
Pharmacogenomic biomarkers [br08341.html] > Polymorphisms and mutations affecting drug response
Rx-to-OTC switch list in Japan [br08314.html]

Comment
Benzimidazole derivative
Same as: C07865
Therapeutic category: 2329
ATC code: A02BC04
Chemical structure group: DG00022
Product (DG00022): D00724<JP/US>
Product (mixture): D10519<JP> D10520<JP>

Cross-references
CAS: 117976-90-6
PubChem: 7847789
LigandBox: D00724
NIKKAJI: J561.822C
